# Molybdenum cofactor sulfurase (gene MOCOS, UniProt Q96EN8, HMDBP08969, locus 18q12); also called MCS, MOS, MoCo sulfurase, hMCS

Organism: Homo sapiens
Type: enzyme
EC: 2.8.1.9
General function: Involved in metabolic process
Specific function: Sulfurates the molybdenum cofactor. Sulfation of molybdenum is essential for xanthine dehydrogenase (XDH) and aldehyde oxidase (ADO) enzymes in which molybdenum cofactor is liganded by 1 oxygen and 1 sulfur atom in active form. In vitro, the C-terminal domain is able to reduce N-hydroxylated prodrugs, such as benzamidoxime.
Domains: Aminotran_5 (PF00266), MOSC (PF03473), MOSC_N (PF03476)

## Associated metabolites
Pyridoxal 5'-phosphate; Molybdenum; L-Cysteine; Hydrogen Ion; L-Alanine; Water; Benzamidoxime

## Gene Ontology
Biological process: water-soluble vitamin metabolic process; molybdopterin cofactor biosynthetic process; Mo-molybdopterin cofactor biosynthetic process
Cellular component: cytosol
Function: cation binding; molybdenum ion binding; pyridoxal phosphate binding; cofactor binding; ion binding; metal ion binding; binding; transition metal ion binding; catalytic activity
Molecular function: molybdenum ion binding; Mo-molybdopterin cofactor sulfurase activity; pyridoxal phosphate binding; transferase activity
Process: metabolic process

## References
PMID 15489334, PMID 18669648, PMID 15302935, PMID 16964243, PMID 17974005, PMID 16177791, PMID 11302742, PMID 14624414, PMID 17368066